Candidate Homo sapiens genes, from OCR of the figure and alias matching: CXCL12, CXCR4, XIST, EGFR, RHOA

Caption: miR-133a involves in EGFR/c-Myc/P53 axis and the associated signaling pathway.
Paper: Emerging roles of MiR-133a in human cancers. Yu-Ting Hua, et al. J Cancer. 2021;12(1):198-206. PMC7738817, F5
Pathway figure: miR-133a involves in EGFR/c-Myc/P53 axis and the associated signaling pathway
